Reaction: 3'-phosphoadenylyl sulfate (MNXM1104555) + 2 glutathione (MNXM490899) = glutathione disulfide (MNXM1371191) + sulfite (MNXM726339) + AMP (MNXM728294)
Not balanced or not checked.
Compounds:
- 3'-phosphoadenylyl sulfate (MNXM1104555; chebi:58339), C10H11N5O13P2S, charge -4, SMILES NC1=NC=NC2=C1N=CN2[C@@H]1O[C@H](COP(=O)([O-])OS(=O)(=O)[O-])[C@@H](OP(=O)([O-])[O-])[C@H]1O
- glutathione (MNXM490899; chebi:57925), C10H16N3O6S, charge -1, SMILES [NH3+][C@@H](CCC(=O)N[C@@H](CS)C(=O)NCC(=O)[O-])C(=O)[O-]
- glutathione disulfide (MNXM1371191; chebi:58297), C20H30N6O12S2, charge -2, SMILES [NH3+][C@@H](CCC(=O)N[C@@H](CSSC[C@H](NC(=O)CC[C@H]([NH3+])C(=O)[O-])C(=O)NCC(=O)[O-])C(=O)NCC(=O)[O-])C(=O)[O-]
- sulfite (MNXM726339; chebi:17359), O3S, charge -2, SMILES O=S([O-])[O-]
- AMP (MNXM728294; chebi:456215), C10H12N5O7P, charge -2, SMILES NC1=NC=NC2=C1N=CN2[C@@H]1O[C@H](COP(=O)([O-])[O-])[C@@H](O)[C@H]1O

The same reaction in each source database:
- ModelSEED: 2 GSH + 3-phosphoadenylylsulfate = AMP + Sulfite + Oxidized glutathione

Names: Phosphoadenosine Phosphosulfate Reductase; JM_Cre_393; adenylyl-sulfate reductase (glutathione)
EC numbers: 1.8.4.9 (adenylyl-sulfate reductase (glutathione))
Source identifiers: ModelSEED rxn34005
MetaNetX MNXR180495
